7,8-dihydroneopterin triphosphate biosynthesis in Escherichia coli (strain ATCC 8739 / DSM 1576 / NBRC 3972 / NCIMB 8545 / WDCM 00012 / Crooks)

Class: Cofactor biosynthesis

Sub-pathway: 7,8-dihydroneopterin triphosphate from GTP
Step 1 of 1: GTP cyclohydrolase 1, gene folE (EcolC_1495), UniProt B1IYB6, EC 3.5.4.16
  GTP + H2O = 7,8-dihydroneopterin 3'-triphosphate + formate + H(+) [RHEA:17473]
  Evidence for the pathway: by sequence model
